Organism: Yersinia pestis bv. Antiqua (strain Nepal516)

Sub-pathway: pyridoxine 5'-phosphate from D-erythrose 4-phosphate
Step 1 of 5: D-erythrose-4-phosphate dehydrogenase, gene epd (YPN_3121), UniProt Q1CEY2, EC 1.2.1.72
  D-erythrose 4-phosphate + NAD(+) + H2O = 4-phospho-D-erythronate + NADH + 2 H(+) [RHEA:12056]
  Location: Cytoplasm
  Evidence for the pathway: by sequence model
Step 2 of 5: Erythronate-4-phosphate dehydrogenase, gene pdxB (YPN_2183), UniProt Q1CHL8, EC 1.1.1.290
  4-phospho-D-erythronate + NAD(+) = (R)-3-hydroxy-2-oxo-4-phosphooxybutanoate + NADH + H(+) [RHEA:18829]
  Location: Cytoplasm
  Evidence for the pathway: by sequence model

Pathway: pyridoxine 5'-phosphate biosynthesis (cofactor biosynthesis) in Yersinia pestis bv. Antiqua (strain Nepal516).
